Caption: The expression of genes in the flavonoid biosynthetic pathways in the P. koraiensis under light stress. CHS chalcone synthase, CHI chalcone isomerase, F3H flavanone 3-hydroxylase, F3′5′H flavonoid 3′,5′-hydroxylase, LAR leucocyanidin reductase, F3′H flavonoid 3′-hydroxylase, FLS flavonol synthase, DFR dihydroflavonol 4-reductase, ANS anthocyanidin synthase. Reconstruction of the flavonoid biosynthetic pathway with the differentially expressed structural genes and the differentially accumulated metabolites (DAMs) in the flavonoid biosynthetic pathway. The cluster marker on the right side of the heatmap represents the names of each metabolite. CK: control. LS: light shade. HS: heavy shade. The color scale from Min (blue) to Max (red) refers to the metabolite contents from low to high.
Paper: Comparative Transcriptomic and Metabolic Analyses Reveal the Coordinated Mechanisms in Pinus koraiensis under Different Light Stress Conditions. Yuxi Li, et al. Int J Mol Sci. 2022 Sep;23(17):9556. PMC9455776, F11
Pathway figure: Comparative Transcriptomic and Metabolic Analyses Reveal the Coordinated Mechanisms in Pinus koraiensis under Different Light Stress Conditions
